A KEGG ortholog group

## Reactions catalysed
  Decarbamoylnovobiocin + Carbamoyl phosphate <=> Novobiocin + Orthophosphate (R06772)

## Pathways
  Novobiocin biosynthesis (map00401)
  Metabolic pathways (map01100)
  Biosynthesis of secondary metabolites (map01110)

## Functional classification
  Enzymes > 2. Transferases > 2.1  Transferring one-carbon groups > 2.1.3  Carboxy- and carbamoyltransferases > 2.1.3.12  this ortholog

Name of this ortholog: decarbamoylnovobiocin carbamoyltransferase
KEGG ortholog K12713
Symbol: novN
EC: 2.1.3.12

## References
  Steffensky M et al. Identification of the novobiocin biosynthetic gene cluster of Streptomyces spheroides NCIB 11891. Antimicrob Agents Chemother 44:1214-22 (2000) doi:10.1128/AAC.44.5.1214-1222.2000
